Pold1: innate immunity interactions
Curated in InnateDB. Organism: Mus musculus.

Eed physically associates with Pold1 (physical association). coimmunoprecipitation, stem cell, embryo, PMID 24457600